MetaCyc pathway: methylthiopropanonate degradation II (demethylation)

2 reactions in ModelSEED biochemistry, ordered through shared intermediates.

1. rxn25796 | RXN-9738.c | 5-Methyltetrahydrofolate + 3-mercaptopropanoic acid => Tetrahydrofolate + 3-Methylthiopropionate
2. rxn42711 | 3-S-methylmercaptopropionate S-demethylase | 3-Methylthiopropionate + THF-GLU-N <=> 3-mercaptopropanoic acid

Classes: Methylthiopropanoate Degradation; Sulfur Compound Metabolism; Inorganic Nutrient Metabolism; Degradation/Utilization/Assimilation